Organism: Homo sapiens

Complexes listed under this subunit:
[this subunit], NELL2 [PDB; PDB:6pog]
NELL1 x3, [this subunit] x3 [PDB; PDB:6pol]

Subunit: ROBO3